Reaction: alpha-D-glucose + H(+) + acetate = 6-O-acetyl-beta-D-glucose + H2O
Mass and charge balanced.

The same reaction in each source database:
- ModelSEED: H2O + 6-Acetyl-D-glucose = Acetate + H+ + alpha-D-Glucose

Names: 6-Acetyl-D-glucose acetylhydrolase; R00327; 6-acetylglucose deacetylase
EC numbers: 3.1.1.33 (6-acetylglucose deacetylase)
Source identifiers: ModelSEED rxn15037
MetaNetX MNXR173096
